# (S)-(-)-Citronellal + NAD+ + H2O <=> Citronellate + NADH + H+
KEGG reaction R08096

[Equation]
(S)-(-)-Citronellal + NAD+ + H2O <=> Citronellate + NADH + H+

[Compounds]
- H2O (C00001, H2O)
- NAD+ (C00003, C21H28N7O14P2)
- NADH (C00004, C21H29N7O14P2)
- H+ (C00080, H)
- (S)-(-)-Citronellal (C11384, C10H18O)
- Citronellate (C16462, C10H18O2)

[Substrate-product pairs]
- NAD+ / NADH (RC00001)
- (S)-(-)-Citronellal / Citronellate (RC00080)

[Pathways]
- Pinene, camphor and geraniol degradation (map00907)
- Microbial metabolism in diverse environments (map01120)

[Enzymes]
- (EC 1.2.1.-)

[Orthologs]
- citronellol/citronellal dehydrogenase (atuB, K13774)
- citronellol/citronellal dehydrogenase (atuG, K13775)

[Comment]
- citronellal dehydrogenase

[References]
- Hoschle B et al. Methylcrotonyl-CoA and geranyl-CoA carboxylases are involved in leucine/isovalerate utilization (Liu) and acyclic terpene utilization (Atu), and are encoded by liuB/liuD and atuC/atuF, in Pseudomonas aeruginosa. Microbiology 151:3649-56 (2005) PMID:16272386
